# carbonic anhydrase
KEGG ortholog K01672
Symbol: CA
EC: 4.2.1.1

Reactions catalysed:
  Carbonic acid <=> CO2 + H2O (R00132)
  HCO3- + H+ <=> CO2 + H2O (R10092)

Pathways:
  Nitrogen metabolism (map00910)
  Metabolic pathways (map01100)

Diseases:
  Cerebellar ataxia, mental retardation (MR), and dysequilibrium syndrome (CAMRQ) (H01204)
  Hyperchlorhidrosis isolated (HCHLH) (H01302)
  Secondary hyperammonemia (H01400)

Functional classification:
  Enzymes > 4. Lyases > 4.2  Carbon-oxygen lyases > 4.2.1  Hydro-lyases > 4.2.1.1  carbonic anhydrase

Genes in model organisms:
  Homo sapiens (human): CA5B, CA14, CA13, CA1, CA3, CA5A, CA6, CA7, CA8, CA9, CA12
  Mus musculus (house mouse): Ca8, Ca1, Ca3, Ca5a, Ca6, Ca7, Ca9, Ca14, Ca5b, Ca13, Ca12, Ca15
  Drosophila melanogaster (fruit fly): CAH4, CAH3, CAH13, CAH16, CAH5, CAH6, CAH7, CAH8, CAH9, CAH2, CAH1, CAH15
  Rattus norvegicus (rat): Ca15, Ca7, Ca8, Ca6, Ca5b, Ca1, Ca9, Ca12, Ca13, Ca3, Ca5a, Ca13l1, Ca14
  Danio rerio (zebrafish): ca6, ca12, ca8, ca7, ca9, ca14, car15, ca5a

Cross-references:
  GO: 0004089

References:
  Breton S. The cellular physiology of carbonic anhydrases. JOP 2:159-64 (2001)
  Pastorekova S et al. Carbonic anhydrases: current state of the art, therapeutic applications and future prospects. J Enzyme Inhib Med Chem 19:199-229 (2004) doi:10.1080/14756360410001689540
